cel-miR-58a-3p
Caenorhabditis elegans, miRTarBase

Content: experimentally tested microRNA to target interactions; genes are those of the organism named

Repressed targets with strong evidence (5):
- isw-1 (Chromatin-remodeling complex ATPase chain isw-1): Luciferase reporter assay, Mass spectrometry, pSILAC, qRT-PCR, Western blot; PMID 26232411
- nas-3 (Zinc metalloproteinase nas-3): Luciferase reporter assay, Mass spectrometry, pSILAC, qRT-PCR, Western blot; PMID 26232411
- cgh-1 (ATP-dependent RNA helicase cgh-1): Luciferase reporter assay, Mass spectrometry, pSILAC, qRT-PCR, Western blot; PMID 26232411
- C37H5.13 (Acetyltransferase;Acyl-coenzyme A thioesterase 8;RRM_2 domain-containing protein): Luciferase reporter assay, Mass spectrometry, pSILAC, qRT-PCR, Western blot; PMID 26232411
- srsy-2 (G_PROTEIN_RECEP_F1_2 domain-containing protein): Luciferase reporter assay, Mass spectrometry, pSILAC, qRT-PCR, Western blot; PMID 26232411
